antibiotic G 418
Mus musculus, Comparative Toxicogenomics Database, MeSH C010680

Antibiotic G 418 results in increased expression of protein:
- Grm7 (PMID 19150990)
